Organism: Ehrlichia ruminantium (strain Welgevonden)

Sub-pathway: heme A from heme O
Step 1 of 1: Heme A synthase, gene ctaA (Erum7040), UniProt Q5HAH7, EC 1.17.99.9
  Fe(II)-heme o + 2 A + H2O => Fe(II)-heme a + 2 AH2 [RHEA:63388]
  Cofactors: heme b
  Location: Cell membrane; Multi-pass membrane protein
  Evidence for the pathway: by sequence model

Pathway: heme A biosynthesis (porphyrin-containing compound metabolism) in Ehrlichia ruminantium (strain Welgevonden).
